Reaction: Dolichol(11subunits) + CTP = Dolichol(11subunits)phosphate + CDP
Not balanced or not checked.
Compounds:
- Dolichol(11subunits) (MNXM1092914; biggM:dolichol11)
- CTP (MNXM1103718; chebi:37563), C9H12N3O14P3, charge -4, SMILES NC1=NC(=O)N([C@@H]2O[C@H](COP(=O)([O-])OP(=O)([O-])OP(=O)([O-])[O-])[C@@H](O)[C@H]2O)C=C1
- Dolichol(11subunits)phosphate (MNXM1092916; biggM:dolp11)
- CDP (MNXM1102191; chebi:58069), C9H12N3O11P2, charge -3, SMILES NC1=NC(=O)N([C@@H]2O[C@H](COP(=O)([O-])OP(=O)([O-])[O-])[C@@H](O)[C@H]2O)C=C1

The same reaction in each source database:
- BiGG: CDP C9H12N3O11P2 + H+ + Dolichol(11subunits)phosphate = CTP C9H12N3O14P3 + Dolichol(11subunits)

Names: Dolicholkinase(11subunits)

Source identifiers: BiGG DOLK11
MetaNetX MNXR155988
